The Wnt signaling pathway
PMC6014489

Candidate Homo sapiens genes, from OCR of the figure and alias matching: NLK, MYC, JUN, FOSL1, WNT10B, DVL1, AXIN2, CCND3, LRP6, WIF1, SOX1, PPARD, SOST, APC2, BAMBI, DKK1, SMAD3, SMAD4, SKP1, CACYBP, CUL1, NKD2, PRICKLE1, RHOA, DAAM2, WNT1, NFATC1, PRKCA, FRAT1, RUVBL1, RBX1, GPC4
